Pathway figure: MiRs and their targets in signaling pathway of LSCC
Paper: MicroRNAs in laryngeal cancer: implications for diagnosis, prognosis and therapy. Pei Li, et al. Am J Transl Res. 2016;8(5):1935-1944. PMC4891409, F1
Candidate Homo sapiens genes, from OCR of the figure and alias matching: RUNX3, CTNNB1, APC, CCND1, XIAP, CASP9, PTEN, SIRT1, PLK2, PDK1, PDK2, IGF1R, FOXM1, STAT3, JAK1, STAT1, IRF9, HGF, ETS1, SMAD4, TGFBR1, SMAD2, SMAD3, HDAC1, SKP2, GALNT7, MAX
